N-glucosylnicotinate metabolism (MetaCyc pathway)

2 reactions in ModelSEED biochemistry, ordered through shared intermediates.

1. UDP-glucose + Niacin <=> UDP + N-Glucosylnicotinate
  UDP-glucose:nicotinate N-glucosyltransferase, rxn01263; EC 2.4.1.196
2. Niacin + UDP-GLUCOSE <=> UDP + N-Glucosylnicotinate
  uridine diphosphoglucose-nicotinate N-glucosyltransferase, rxn20275; EC 2.4.1.196; dG'0 0.3 +/- 0.8 kcal/mol (eQuilibrator)

Classes: Nitrogen-Containing Glucoside Biosynthesis; Nitrogen-Containing Secondary Compound Biosynthesis; Secondary Metabolite Biosynthesis